GTF2IRD1 (GTF2I repeat domain containing 1)
Homo sapiens, CollecTRI

Content: signed transcription factor to target gene interactions collected from curated and text-mined resources

Targets with no sign in the literature, counted as activated by default (7):
- ABCB1 (ATP binding cassette subfamily B member 1): ExTRI; PMID 15980350
- CALCA (calcitonin related polypeptide alpha): ExTRI; PMID 7690720
- CISH (cytokine inducible SH2 containing protein): ExTRI; PMID 22970219
- GTF2IRD1 (GTF2I repeat domain containing 1): ExTRI; PMID 20007321, 23145142
- LARGE1 (LARGE xylosyl- and glucuronyltransferase 1): ExTRI; PMID 17041962
- RB1 (RB transcriptional corepressor 1): ExTRI; PMID 10642537
- SIRT7 (sirtuin 7): ExTRI; PMID 24113281
